Human cancer immunotherapy with antibodies to the PD-1 and PD-L1 pathway
Human cancer immunotherapy with antibodies to the PD-1 and PD-L1 pathway. Kim C Ohaegbulam, et al. Trends Mol Med. ;21(1):24-33. PMC4282825, Figure 2

Antigen-presenting cells (APC) take up antigens (Ag) released from cancer cells and present to T cells. Cancer cells can also present Ag to activated T cells in the context of MHC. Upon T cell activation, PD-1 receptors are expressed on T cells and inhibit immune responses by engagement of PD-L1 and PD-L2 ligands on APC and PD-L1 on cancer cells. Therefore, monoclonal antibody (mAb)-mediated specific blockade of the PD-1/PD-L1/PD-L2 pathway can enhance anti-tumor immunity. In addition to binding to PD-1, PD-L1 and PD-L2 also bind B7-1 and repulsive guidance molecule B, respectively. In addition to T cells and APC, PD-1 and PD-L1 can be induced on other immune cells.
